EC 2.4.1.82: galactinol--sucrose galactosyltransferase

Reaction catalysed:
- alpha-D-galactosyl-(1->3)-1D-myo-inositol + sucrose = raffinose + myo-inositol
Other names: 1-alpha-D-galactosyl-myo-inositol:sucrose 6-alpha-D-galactosyltransferase; raffinose synthase
Comments:
- 4-Nitrophenyl-alpha-D-galactopyranoside can also act as donor.
- Also catalyzes an exchange reaction between raffinose and sucrose (cf. EC 2.4.1.123).
Class: Transferases (EC 2.-.-.-) > Glycosyltransferases (EC 2.4.-.-) > Hexosyltransferases (EC 2.4.1.-)
Rhea reactions: alpha-D-galactosyl-(1->3)-1D-myo-inositol + sucrose = raffinose + myo-inositol (RHEA:20161)

Swiss-Prot proteins (7 in 3 organisms):
- Arabidopsis thaliana (Mouse-ear cress): RFS1 (Q84VX0), RFS2 (Q94A08), RFS4 (Q9SYJ4), RFS5 (Q9FND9), RFS6 (Q8RX87)
- Oryza sativa subsp. japonica (Rice): RFS (Q5VQG4)
- Pisum sativum (Garden pea) (Lathyrus oleraceus): RFS (Q8VWN6)
